# geranylhydroquinone 3''-hydroxylase
KEGG ortholog K24441
Symbol: CYP76B74
EC: 1.14.14.174

Reactions catalysed
- Geranylhydroquinone + [Reduced NADPH---hemoprotein reductase] + Oxygen <=> 3''-Hydroxy-geranylhydroquinone + [Oxidized NADPH---hemoprotein reductase] + H2O (R09042)

Pathways
- Ubiquinone and other terpenoid-quinone biosynthesis (map00130)
- Biosynthesis of secondary metabolites (map01110)

Functional classification
- KEGG Orthology (KO) > Brite Hierarchies > Protein families: metabolism > Cytochrome P450
- Enzymes > 1. Oxidoreductases > 1.14  Acting on paired donors, with incorporation or reduction of molecular oxygen > 1.14.14  With reduced flavin or flavoprotein as one donor, and incorporation of one atom of oxygen into the other donor > 1.14.14.174  geranylhydroquinone 3''-hydroxylase
- Cytochrome P450 > Cytochrome P450, plant type > CYP76 family

References
- Wang S et al. CYP76B74 Catalyzes the 3''-Hydroxylation of Geranylhydroquinone in Shikonin Biosynthesis. Plant Physiol 179:402-414 (2019) doi:10.1104/pp.18.01056
